Aerobactin biosynthesis in Vibrio mimicus

Class: Siderophore biosynthesis

Member: N(2)-citryl-N(6)-acetyl-N(6)-hydroxylysine synthase, gene iucA, UniProt Q76BS7, EC 6.3.2.38
  N(6)-acetyl-N(6)-hydroxy-L-lysine + citrate + ATP = N(2)-citryl-N(6)-acetyl-N(6)-hydroxy-L-lysine + AMP + diphosphate + H(+) [RHEA:32163] PMID:15215626
Member: Aerobactin synthase, gene iucC, UniProt Q76BS5, EC 6.3.2.39
  N(2)-citryl-N(6)-acetyl-N(6)-hydroxy-L-lysine + N(6)-acetyl-N(6)-hydroxy-L-lysine + ATP = aerobactin + AMP + diphosphate + H(+) [RHEA:32167] PMID:15215626
